# Glycine dehydrogenase [decarboxylating], mitochondrial (GLDC, UniProt P23378)

Organism: Homo sapiens
Cofactors: Pyridoxal 5'-phosphate
EC: 1.4.4.2
Copies in the complex: 2

## Function
The glycine cleavage system catalyzes the degradation of glycine. The P protein binds the alpha-amino group of glycine through its pyridoxal phosphate cofactor; CO(2) is released and the remaining methylamine moiety is then transferred to the lipoamide cofactor of the H protein.

## Reactions catalysed
Lipoamide + Glycine => 8-[(Aminomethyl)sulfanyl]-6-sulfanyloctanoic acid + Carbon dioxide
Glycine + (R)-lipoic acid => 8-[(Aminomethyl)sulfanyl]-6-sulfanyloctanoic acid + Carbon dioxide
Glycine + H-protein, oxidized => Carbon dioxide + H-protein, aminomethylated